# YdfL regulon

Organism: Bacillus subtilis subsp. subtilis str. 168
Source: RegPrecise 3
Regulator type: Transcription factor
Regulation mode: activator
Size: 1 genes in 1 operons
Method: comparative genomics reconstruction; positions are relative to the first gene's start codon

Regulated operons:
Operon ydfK
  Site: GACTCTCTACTAACTAGAGGGTT at -62 (score 5.8)
  ydfK (BSU05450): Putative integral inner membrane protein

Biological process: Multidrug resistance
Regulator family: MerR
Regulator locus tag: BSU05460
Regulog: YdfL - Bacillales
